AKT1S1
Organism: Homo sapiens
Modification: phosphorylation
Protein name: Proline-rich AKT1 substrate 1

Substrates and sites (the sources may list a subunit or partner of the modifying enzyme):
EEF2K: Tyr69 [SIGNOR; PMID 35513296]; Ser70 [SIGNOR; PMID 35513296]; Ser72 [HPRD, PhosphoSite, SIGNOR, phosphoELM; PMID 35513296]; Ser74 [HPRD, PhosphoSite, SIGNOR, phosphoELM; PMID 35513296]
EIF4EBP1: Thr36 [KEA, REACH, RLIMS-P, SIGNOR, Sparser; PMID 11691836, 17386266, 10405182, 10471835, 12370290, 17510057, 20670887, 23077579, 9405468, 9465032]; Thr37 [SIGNOR; PMID 12747827, 23486913]; Thr45 [SIGNOR; PMID 9465032]; Thr46 [REACH, SIGNOR; PMID 26608079, 28374905, 12747827, 23486913]; Ser65 [SIGNOR; PMID 12747827, 23486913]; Thr70 [REACH, SIGNOR; PMID 29611762, 10942774, 12747827, 23486913]
ISCU: Ser14 [HPRD, PhosphoSite, SIGNOR; PMID 23508953]
JMJD1C: Thr505 [REACH, SIGNOR, Sparser; PMID 32034158]
MAF1: Ser60 [SIGNOR; PMID 20516213]; Ser68 [SIGNOR; PMID 20516213]; Ser75 [SIGNOR; PMID 20516213]
NRBF2: Ser113 [PhosphoSite, SIGNOR, Sparser; PMID 28059666]; Ser120 [PhosphoSite, SIGNOR, Sparser; PMID 28059666]
PIP4K2C: Ser324 [PhosphoSite, SIGNOR; PMID 25372051]; Ser328 [PhosphoSite, SIGNOR; PMID 25372051]
RPS6KB1: Thr390 [SIGNOR; PMID 11914378]; Thr412 [REACH, SIGNOR; PMID 28249155, 10567431, 10579915, 15809305, 17510057]
SGK1: Ser422 [SIGNOR; PMID 18925875, 18570873]
TFEB: Ser142 [REACH, RLIMS-P, SIGNOR, Sparser; PMID 22343943, 26076903, 26115100, 29457983, 30120233, 30894069, 31987928, 32662822, 33176151, 33252196, 33674554, 33679452, 34336103, 34769510, 35082964]; Ser211 [SIGNOR; PMID 22692423]